SynGO synapse annotation of Kcna2
GO-CAM causal activity model. Organism: Rattus norvegicus.
Rationale: Immunostaining in Calyx in wistar Rats. Although less clear, positive signals were also discerned for Kv1.1, Kv1.2, and Kv1.3.. Experimental description: MM: Immunocytochemistry. Wistar rats (13-15 d old) were anesthetized with Nembutal and transcardially perfused with a fixative (4% parafor- maldehyde and 0.1% picric acid in 0.1 M sodium phosphate, pH 7.4). After fixation, rats were decapitated, and tissue blocks of the brainstem including the MNTB region were removed for postfixation for 1 d at 4°C

Annotated activities:
1. activity of Kcna2 [confocal microscopy, immunodetection assay: PMID 14614103]
   occurs in: postsynaptic membrane (part of calyx of Held) [PMID 14614103]
2. activity of Kcna2 [confocal microscopy, immunodetection assay: PMID 14614103]
   occurs in: postsynaptic membrane (part of glutamatergic synapse (part of brainstem)) [PMID 14614103]

Gene products: Kcna2